TSC2
Type: protein
Organism: Homo sapiens
Identifier: P49815
Protein name: Tuberin

Curated causal relations that act on it:
1. DDIT4 (DNA damage-inducible transcript 4 protein) up-regulates the activity of TSC2 by binding.
  Evidence (PMID 21460850; Homo sapiens): Redd1 is a negative regulator of mTOR, mediating dissociation of 14-3-3 from tuberous sclerosis complex (TSC)2, which allows formation of a TSC-TSC2 complex.
2. AMPK (complex: PRKAB2, PRKAG1, PRKAA2, PRKAA1, PRKAG3, PRKAG2, PRKAB1) up-regulates TSC2 by phosphorylation at Ser1387 (QPLSKSSsSPELQTL).
  Evidence (PMID 16959574; Homo sapiens): We have observed that ampk directly phosphorylates tsc2, and the ampk-dependent phosphorylation of tsc2 is critical for the coordination between cell growth and cellular energy levels. Phosphorylation of tsc2 by ampk is required for translation regulation and cell size control in response to energy deprivation.
3. CyclinD/CDK4 (complex: CDK4, CCND1) up-regulates the activity of TSC2 by phosphorylation at Ser1452 (LPSSSPRsPSGLRPR), Ser1217 (MSLENPLsPFSSDIN).
  Evidence (PMID 32294430; Homo sapiens, HEK-293 cell; done): We show here that CyclinD-Cdk4/6 activates mTORC1 by binding and phosphorylating TSC2 on Ser1217 and Ser1452.
4. CyclinD1/CDK6 (complex: CCND1, CDK6) up-regulates the activity of TSC2 by phosphorylation at Ser1452 (LPSSSPRsPSGLRPR), Ser1217 (MSLENPLsPFSSDIN).
  Evidence (PMID 32294430; Homo sapiens, HEK-293 cell; done): We show here that CyclinD-Cdk4/6 activates mTORC1 by binding and phosphorylating TSC2 on Ser1217 and Ser1452.
5. GSK3A (Glycogen synthase kinase-3 alpha) up-regulates TSC2 by phosphorylation; target modified by phosphorylation:Ser1387.
  Evidence (PMID 20226003; Homo sapiens): Gsk3 inhibits the mtor pathway by phosphorylating tsc2 in a manner dependent on ampk-priming phosphorylation.
  Evidence (PMID 16959574; Homo sapiens): Gsk3 inhibits the mtor pathway by phosphorylating tsc2 in a manner dependent on ampk-priming phosphorylation.
6. GSK3B (Glycogen synthase kinase-3 beta) up-regulates the activity of TSC2 by phosphorylation.
  Evidence (PMID 16959574; Rattus norvegicus, Rat-1 cell): Gsk3 inhibits the mtor pathway by phosphorylating tsc2 in a manner dependent on ampk-priming phosphorylation.
7. PRKAA1 (5'-AMP-activated protein kinase catalytic subunit alpha-1) up-regulates the activity of TSC2 by phosphorylation.
  Evidence (PMID 31235817; Homo sapiens): However, AMP-activated protein kinase (AMPK), an essential cellular energy sensor, phosphorylates and activates TSC2 [ xref ].
8. PRKAA2 (5'-AMP-activated protein kinase catalytic subunit alpha-2) up-regulates TSC2 by phosphorylation at Ser1387 (QPLSKSSsSPELQTL); acting in AMPK.
  Evidence (PMID 16959574; Homo sapiens): We have observed that ampk directly phosphorylates tsc2, and the ampk-dependent phosphorylation of tsc2 is critical for the coordination between cell growth and cellular energy levels.
9. SGK3 (Serine/threonine-protein kinase Sgk3) up-regulates the activity of TSC2 by phosphorylation.
  Evidence (PMID 34911733; Homo sapiens): SGK3 phosphorylates six sites on TSC2 to activate mTORC1 in an AKT-independent manner.
10. AKT (protein family: AKT1, AKT2, AKT3) down-regulates the activity of TSC2 by phosphorylation at Ser939 (SFRARSTsLNERPKS), Thr1462 (GLRPRGYtISDSAPS).
  Evidence (PMID 12150915; Mus musculus, NIH-3T3 cell): We demonstrate that, upon activation of PI3K, tuberin is phosphorylated on consensus recognition sites for PI3K-dependent S/T kinases. Moreover, Akt/PKB can phosphorylate tuberin in vitro and in vivo. We also show that S939 and T1462 of tuberin are PI3K-regulated phosphorylation sites and that T1462 is constitutively phosphorylated in PTEN(-/-) tumor-derived cell lines.
11. AKT1 (RAC-alpha serine/threonine-protein kinase) down-regulates the activity of TSC2 by phosphorylation at Ser939 (SFRARSTsLNERPKS), Thr1462 (GLRPRGYtISDSAPS).
  Evidence (PMID 12150915; Mus musculus, NIH-3T3 cell): We demonstrate that, upon activation of PI3K, tuberin is phosphorylated on consensus recognition sites for PI3K-dependent S/T kinases. Moreover, Akt/PKB can phosphorylate tuberin in vitro and in vivo. We also show that S939 and T1462 of tuberin are PI3K-regulated phosphorylation sites and that T1462 is constitutively phosphorylated in PTEN(-/-) tumor-derived cell lines.
12. AKT2 (RAC-beta serine/threonine-protein kinase) down-regulates TSC2 by phosphorylation at Thr1462 (GLRPRGYtISDSAPS), Ser939 (SFRARSTsLNERPKS).
  Evidence (PMID 12172553; Homo sapiens): We demonstrate here that tuberin is phosphorylated on s939 and t1462 in response to pi3k activation. Our results are consistent with akt being the pi3k-depen-dent tuberin kinase. The pi3k-akt-mediated phosphorylation of tuberin would inhibit the function of the tuberin-hamartin complex.
  Evidence (PMID 12150915; Homo sapiens): We demonstrate here that tuberin is phosphorylated on s939 and t1462 in response to pi3k activation. Our results are consistent with akt being the pi3k-depen-dent tuberin kinase. The pi3k-akt-mediated phosphorylation of tuberin would inhibit the function of the tuberin-hamartin complex.
  Evidence (PMID 19188143; Homo sapiens, breast cancer cell, prostate gland cancer cell, leukemia cell, glioblastoma cell): We demonstrate here that tuberin is phosphorylated on s939 and t1462 in response to pi3k activation. Our results are consistent with akt being the pi3k-depen-dent tuberin kinase. The pi3k-akt-mediated phosphorylation of tuberin would inhibit the function of the tuberin-hamartin complex.
13. CHUK (Inhibitor of nuclear factor kappa-B kinase subunit alpha) down-regulates TSC2 by phosphorylation.
  Evidence (PMID 18490760; Homo sapiens, MCF-7 cell): Insulin activation of mtor requires akt in a manner that involves ikkalpha, preferentially to ikkbeta, and tsc2 phosphorylation
14. ERK1/2 (protein family: MAPK3, MAPK1) down-regulates the activity of TSC2 by phosphorylation at Ser540 (KVMARSLsPPPELEE).
  Evidence (PMID 19188143; Homo sapiens, breast cancer cell, prostate gland cancer cell, leukemia cell, glioblastoma cell): Phosphorylation of tsc2 (by akt and erk;refs. 28, 29) and tsc1(by ikkbeta;ref. 30) results in the disruption of the tsc1/2 complex, and thereby activates the oncogenic mtor signaling contributing to tumor progression
  Evidence (PMID 15851026; Mus musculus, NIH-3T3 cell): Here, we show that Erk may play a critical role in TSC progression through posttranslational inactivation of TSC2. Erk-dependent phosphorylation leads to TSC1-TSC2 dissociation and markedly impairs TSC2 ability to inhibit mTOR signaling, cell proliferation, and oncogenic transformation.  Serine to alanine substitution at S664 or double S664A/S540A mutagenesis resulted in a marked reduction in TSC2 phosphorylation to a similar extent. In contrast, S540A substitution only moderately impaired TSC2 phosphorylation (Figure 3D), corroborating the notion that in vivo S664 is the most relevant residue for Erk-mediated phosphorylation.
15. ERK1/2 (protein family: MAPK3, MAPK1) down-regulates TSC2 by phosphorylation at Ser664 (KKTSGPLsPPTGPPG).
  Evidence (PMID 15851026; Homo sapiens): Here, we show that erk may play a critical role in tsc progression through posttranslational inactivation of tsc2. s664 is the primary erk phosphorylation site on tsc2 in vitro and in vivo
16. Gbeta (protein family: GNB5, GNB3, GNB1, GNB2, GNB4) down-regulates the activity of TSC2 by phosphorylation.
  Evidence (PMID 15851026; Mus musculus, NIH-3T3 cell; inferred from 70% family members): Here, we show that Erk may play a critical role in TSC progression through posttranslational inactivation of TSC2. Erk-dependent phosphorylation leads to TSC1-TSC2 dissociation and markedly impairs TSC2 ability to inhibit mTOR signaling, cell proliferation, and oncogenic transformation.  Serine to alanine substitution at S664 or double S664A/S540A mutagenesis resulted in a marked reduction in TSC2 phosphorylation to a similar extent. In contrast, S540A substitution only moderately impaired TSC2 phosphorylation (Figure 3D), corroborating the notion that in vivo S664 is the most relevant residue for Erk-mediated phosphorylation.
17. MAPK1 (Mitogen-activated protein kinase 1) down-regulates the activity of TSC2 by phosphorylation at Ser540 (KVMARSLsPPPELEE).
  Evidence (PMID 15851026; Mus musculus, NIH-3T3 cell): Here, we show that Erk may play a critical role in TSC progression through posttranslational inactivation of TSC2. Erk-dependent phosphorylation leads to TSC1-TSC2 dissociation and markedly impairs TSC2 ability to inhibit mTOR signaling, cell proliferation, and oncogenic transformation.  Serine to alanine substitution at S664 or double S664A/S540A mutagenesis resulted in a marked reduction in TSC2 phosphorylation to a similar extent. In contrast, S540A substitution only moderately impaired TSC2 phosphorylation (Figure 3D), corroborating the notion that in vivo S664 is the most relevant residue for Erk-mediated phosphorylation.
18. MAPK1 (Mitogen-activated protein kinase 1) down-regulates TSC2 by phosphorylation at Ser664 (KKTSGPLsPPTGPPG).
  Evidence (PMID 15851026; Homo sapiens): Here, we show that erk may play a critical role in tsc progression through posttranslational inactivation of tsc2. s664 is the primary erk phosphorylation site on tsc2 in vitro and in vivo
19. MAPK3 (Mitogen-activated protein kinase 3) down-regulates the activity of TSC2 by phosphorylation at Ser664 (KKTSGPLsPPTGPPG), Ser540 (KVMARSLsPPPELEE).
  Evidence (PMID 19188143; Homo sapiens): Phosphorylation of tsc2 (by akt and erk;refs. 28, 29) and tsc1(by ikkbeta;ref. 30) results in the disruption of the tsc1/2 complex, and thereby activates the oncogenic mtor signaling contributing to tumor progression
  Evidence (PMID 15851026; Mus musculus, NIH-3T3 cell): Here, we show that Erk may play a critical role in TSC progression through posttranslational inactivation of TSC2. Erk-dependent phosphorylation leads to TSC1-TSC2 dissociation and markedly impairs TSC2 ability to inhibit mTOR signaling, cell proliferation, and oncogenic transformation.  Serine to alanine substitution at S664 or double S664A/S540A mutagenesis resulted in a marked reduction in TSC2 phosphorylation to a similar extent. In contrast, S540A substitution only moderately impaired TSC2 phosphorylation (Figure 3D), corroborating the notion that in vivo S664 is the most relevant residue for Erk-mediated phosphorylation.
20. PRKCD (Protein kinase C delta type) down-regulates the activity of TSC2 by phosphorylation at Ser939 (SFRARSTsLNERPKS), Ser932 (DDTPEKDsFRARSTS).
  Evidence (PMID 30684133; Homo sapiens, HEK-293T cell): In vivo kinase analysis further indicated that both S932 and S939 are phosphorylated in response to translation inhibitors. Finally, phosphorylation defective TSC2 mutants (S932A and S939A single mutants and a S932A/S939A double mutant) failed to upregulate mTORC1 activity in the presence of translation inhibitors, suggesting that activation of mTORC1 by translation inhibitors is mediated by PKC-δ phosphorylation of TSC2 at S932/S939, which inactivates TSC.
21. RPS6K (protein family: RPS6KA5, RPS6KA4, RPS6KA3, RPS6KA2, RPS6KA1) down-regulates TSC2 by phosphorylation at Ser1798 (GQRKRLIsSVEDFTE).
  Evidence (PMID 15342917; Homo sapiens, HEK-293 cell): The mitogen-activated protein kinase (mapk)-activated kinase, p90 ribosomal s6 kinase (rsk) 1, was found to interact with and phosphorylate tuberin at a regulatory site, ser-1798, located at the evolutionarily conserved c terminus of tuberin. Rsk1 phosphorylation of ser-1798 inhibits the tumor suppressor function of the tuberin/hamartin complex, resulting in increased mtor signaling to s6k1
22. RPS6KA1 (Ribosomal protein S6 kinase alpha-1) down-regulates TSC2 by phosphorylation at Ser1798 (GQRKRLIsSVEDFTE).
  Evidence (PMID 15342917; Homo sapiens, HEK-293 cell): The mitogen-activated protein kinase (mapk)-activated kinase, p90 ribosomal s6 kinase (rsk) 1, was found to interact with and phosphorylate tuberin at a regulatory site, ser-1798, located at the evolutionarily conserved c terminus of tuberin. Rsk1 phosphorylation of ser-1798 inhibits the tumor suppressor function of the tuberin/hamartin complex, resulting in increased mtor signaling to s6k1
23. SGK1 (Serine/threonine-protein kinase Sgk1) down-regulates the activity of TSC2 by phosphorylation at Ser1132 (RDRVRSMsGGHGLRV), Ser1130 (GARDRVRsMSGGHGL).
  Evidence (PMID 27451907; in vitro): SGK1, which is activated by PDK1, contributes to the maintenance of residual mTORC1 activity through direct phosphorylation and inhibition of TSC2.
24. MYCBP2 (E3 ubiquitin-protein ligase MYCBP2) destabilizes TSC2 by ubiquitination.
  Evidence (PMID 18308511; Homo sapiens): We show that Pam associates with E2 ubiquitin conjugating enzymes, and tuberin can be ubiquitinated by Pam through its RING finger domain.
25. UBE3A (Ubiquitin-protein ligase E3A) destabilizes TSC2 by ubiquitination.
  Evidence (PMID 18298802; Homo sapiens, HEK-293 cell): An in vivo ubiquitination assay was done to reveal that E6AP promoted the ubiquitination of TSC2 independent of HPV16 E6. We further found that TSC2 bound E6AP in the presence as well as in the absence of HPV16 E6. The binding regions on E6AP and TSC2 have been identified as amino acid (aa) 260-316, aa 428-500 and aa 1-175, aa 1251-1807, respectively. Taken together, degradation of TSC2 is mediated by E6AP ubiquitin ligase.
26. MAPKAPK2 (MAP kinase-activated protein kinase 2) acts, with unknown effect, on TSC2 by phosphorylation at Ser1254 (TALYKSLsVPAASTA).
  Evidence (PMID 12582162; Homo sapiens): Both in vitro and in vivo experiments demonstrate that the p38-activated kinase mk2 (also known as mapkapk2) is directly responsible for the phosphorylation of ser(1210).